Data on one enzyme class from the literature (BRENDA)
Reaction: cyclohexane-1-carbonyl-CoA + NADP+ = cyclohex-1-ene-1-carbonyl-CoA + NADPH + H+
Natural substrates and products in Streptomyces collinus: 5-hydroxycyclohex-1-ene-1-carbonyl-CoA + NADP+; comment, then products: 50% of activity 3-hydroxycyclohexane-1-carbonyl-CoA + NADPH + H+ [Reynolds 1993]; cyclohex-1-ene-1-carbonyl-CoA + NADPH + H+; comment, then products: 100% of activity, the hydrogen from the pro-4S postion of NADPH is transferred cyclohexane-1-carbonyl-CoA + NADP+ [Reynolds 1993]; cyclohex-2-ene-1-carbonyl-CoA + NADP+; comment, then products: 100% of activity cyclohex-1(6),2-diene-1-carbonyl-CoA + NADPH + H+ [Reynolds 1993]; cyclohexa-1,3-diene-1-carbonyl-CoA + NADP+; comment, then products: 28% of activity cyclohex-3-ene-1-carbonyl-CoA + NADPH + H+ [Reynolds 1993]; cyclohexa-1,4-diene-1-carbonyl-CoA + NADP+; comment, then products: 13% of activity cyclohex-3-ene-1-carbonyl-CoA + NADPH + H+ [Reynolds 1993]
Substrates and products in Streptomyces collinus: cyclohex-1-ene-1-carbonyl-CoA + NADPH + H+ <=> cyclohexane-1-carbonyl-CoA + NADP+ [Reynolds 1992, Wang 1996]; cyclohexa-1,3-diene-1-carbonyl-CoA + NADP+ -> cyclohex-3-ene-1-carbonyl-CoA + NADPH + H+ (13% of activity) [Reynolds 1992]; cyclohexane-1-carbonyl-CoA + NADP+ <=> cyclohex-1-ene-1-carbonyl-CoA + NADPH + H+ [Reynolds 1992]; 5-hydroxycyclohex-1-ene-1-carbonyl-CoA + NADP+ 50% of activity; products: 3-hydroxycyclohexane-1-carbonyl-CoA + NADPH + H+ [Reynolds 1993]; cyclohex-1-ene-1-carbonyl-CoA + NADPH + H+ 100% of activity, the hydrogen from the pro-4S postion of NADPH is transferred; products: cyclohexane-1-carbonyl-CoA + NADP+ [Reynolds 1993]; cyclohex-2-ene-1-carbonyl-CoA + NADP+ 100% of activity; products: cyclohex-1(6),2-diene-1-carbonyl-CoA + NADPH + H+ [Reynolds 1993]; cyclohexa-1,3-diene-1-carbonyl-CoA + NADP+ 28% of activity; products: cyclohex-3-ene-1-carbonyl-CoA + NADPH + H+ [Reynolds 1993]; cyclohexa-1,4-diene-1-carbonyl-CoA + NADP+ 13% of activity; products: cyclohex-3-ene-1-carbonyl-CoA + NADPH + H+ [Reynolds 1993]
Cofactors in Streptomyces collinus: no activity found with NADH [Reynolds 1992]; NADPH [Reynolds 1992]; no activity with NAD+, FAD or FMN [Reynolds 1993]; NADP+ [Reynolds 1993]
Metals and ions in Streptomyces collinus: Ca2+ (1 mM, 88% inhibition) [Reynolds 1992]; Co2+ (1 mM, 80% inhibition) [Reynolds 1992]; Mg2+ (1 mM, 58% inhibition) [Reynolds 1992]; Mn2+ (1 mM, 85% inhibition) [Reynolds 1992]; Zn2+ (1 mM, 100% inhibition) [Reynolds 1992]
Inhibitors (-) in Streptomyces collinus: iodoacetamide (1 mM, 52% inhibition) [Reynolds 1992]; N-ethylmaleimide (1 mM, 100% inhibition) [Reynolds 1992]; NADP+ (cofactor inhibition) [Reynolds 1992]; p-chloromercuribenzoate (0.002 mM, 65% inhibition) [Reynolds 1992]
Ki in Streptomyces collinus: 0.004 mM for NADP+ (pH 7.4, 30°C) [Reynolds 1992]
KM in Streptomyces collinus: 0.0015 mM for NADPH (pH 7.4, 30°C) [Reynolds 1992]; 0.025 mM for cyclohexane-1-carbonyl-CoA (pH 7.4, 30°C) [Reynolds 1992]
Specific activity in Streptomyces collinus: 3667 µmol/min/mg (pH 7.4, 30°C) [Wang 1996]
Function in Streptomyces collinus: physiological function (enzyme is encoded in a gene cluster that controls the biosynthesis of ansatrienin, which contains a side chain of N-cyclohexanecarbonyl-D-alanine esterified to the macrocyclic lactam backbone) [Chen 1999]; physiological function (the 1-cyclohexenylcarbonyl-CoA reductase catalyzes the final reductive step in the conversion of shikimic acid into asatrienin A) [Reynolds 1992]; physiological function (a gene deletion mutant has lost the ChcA activity and the ability to synthesize either cyclohexanecarboxylic acid or ansatrienin) [Wang 1996]; physiological function enzyme catalyzes the final step in the pathwax from shikimic acid to cyclohexanecarboxylic acid [Reynolds 1993]
Localisation in Streptomyces collinus: soluble [Reynolds 1993]
Subunits in Streptomyces collinus: dimer (2 * 36000, SDS-PAGE) [Reynolds 1992]; x * 29700, calculated from sequence [Wang 1996]
Molecular weight in Streptomyces collinus: 75000 Da (gel filtration) [Reynolds 1992]
pH optimum in Streptomyces collinus: 7.5 [Reynolds 1992]
Temperature optimum in Streptomyces collinus: 30 °C [Reynolds 1992]; 30 [Reynolds 1993]
Cloning in Streptomyces collinus: expression in Escherichia coli [Chen 1999, Wang 1996]
KM (mM) in Streptomyces collinus: 0.0015 NADPH pH 7.5, 30°C [Reynolds 1993]; 0.025 cyclohex-2-ene-1-carbonyl-CoA pH 7.5, 30°C [Reynolds 1993]
pH Optimum in Streptomyces collinus: 7.5 [Reynolds 1993]

Enzyme: EC 1.3.1.120: cyclohexane-1-carbonyl-CoA reductase (NADP+).
Class: Oxidoreductases > Acting on the CH-CH group of donors > With NAD+ or NADP+ as acceptor
Synonyms: 1-cyclohexenylcarbonyl-CoA reductase, chcA
MetaCyc pathways: cyclohexane-1-carboxyl-CoA biosynthesis
Protein in Streptomyces collinus: chcA (P95727) [Chen 1999, Reynolds 1992, Wang 1996, Reynolds 1993]
Names used in Streptomyces collinus: chcA [Wang 1996, Reynolds 1993]

References:
[Chen 1999] Chen, S.; von Bamberg, D.; Hale, V.; Breuer, M.; Hardt, B.; Mueller, R.; Floss, H.G.; Reynolds, K.A.; Leistner, E. Biosynthesis of ansatrienin (mycotrienin) and naphthomycin. Identification and analysis of two separate biosynthetic gene clusters in Streptomyces collinus Tue 1892 (1999), Eur. J. Biochem., 261, 98-107 .
[Reynolds 1992] Reynolds, K.A.; Wang, P.; Fox, K.M.; Speedie, M.K.; Lam, Y.; Floss, H.G. Purification and characterization of a novel enoyl coenzyme A reductase from Streptomyces collinus (1992), J. Bacteriol., 174, 3850-3854 .
[Wang 1996] Wang, P.; Denoya, C.; Morgenstern, M.; Skinner, D.; Wallace, K.; Digate, R.; Patton, S.; Banavali, N.; Schuler, G.; Speedie, M.; Reynolds, K. Cloning and characterization of the gene encoding 1-cyclohexenylcarbonyl coenzyme A reductase from Streptomyces collinus (1996), J. Bacteriol., 178, 6873-6881 .
[Reynolds 1993] Reynolds, K. Comparison of two unusual enoyl-CoA reductases in Streptomyces collinus (1993), J. Nat. Prod., 56, 175-185 .